EID3 (Homo sapiens): relations recorded in Comparative Toxicogenomics Database
This database curates links between chemicals and genes. Its gene-to-gene pairs are inferred by rule, often only because both genes are linked to the same chemical, so the cited papers may not show a direct effect.

EID3 has its expression controlled by INS [PMID 28628672]; NOG [PMID 27188386].
EID3 is affected by 17beta-estradiol [PMID 20106945]; 2,3,7,8-tetrachlorodibenzodioxine [PMID 20106945]; 3-isobutyl-1-methyl-7H-xanthine [PMID 28628672]; 4,4'-sulfonyldiphenol [PMID 28628672]; S-(1,2-dichlorovinyl)-L-cysteine [PMID 35811015]; Silver [PMID 26014281]; acrylamide [PMID 32763439]; aflatoxin B1 [PMID 20106945]; all-trans-retinoic acid [PMID 33167477]; aristolochic acid A [PMID 33212167]; azathioprine [PMID 22623647]; benzo[a]pyrene [PMID 20064835, 20106945, 21632981, 21871943, 22316170, 27901495]; beta-naphthoflavone [PMID 32858204]; bis(2-ethylhexyl) phthalate [PMID 31163220]; bisphenol A [PMID 28628672]; cobalt dichloride [PMID 22941251]; copper(II) sulfate [PMID 19549813]; crotonaldehyde [PMID 20471460]; cyclosporin A [PMID 20106945]; dexamethasone [PMID 28628672]; dorsomorphin [PMID 27188386]; formaldehyde [PMID 20655997]; hydroquinone [PMID 31256213]; indometacin [PMID 28628672]; iron dichloride [PMID 35984750].
EID3 is affected by lipopolysaccharide [PMID 35811015]; mercury dibromide [PMID 26272509, 27188386]; methylmercury compound [PMID 22129749]; naphthoquinone [PMID 23811387]; p-chloromercuribenzoic acid [PMID 26272509, 27188386]; quercetin [PMID 21632981]; sodium arsenite [PMID 25493608]; sulforaphane [PMID 31838189]; sunitinib [PMID 31533062]; trichostatin A [PMID 24935251]; urethane [PMID 28818685]; valproic acid [PMID 28001369].